multiple organisms: enzymatic reactions outside pathways, EC 6.2

Source: MetaCyc

Reactions:
- coenzyme A + phytanate + ATP => phytanoyl-CoA + diphosphate + AMP (EC 6.2.1.24; PHYTANATE--COA-LIGASE-RXN)
   enzyme: phytanate-CoA ligase [Homo sapiens], encoded by SLC27A2 (O14975); located in peroxisomal membrane, endoplasmic reticulum, peroxisomal lumen
- a medium-chain 2,3,4-saturated fatty acid + coenzyme A + ATP => a medium-chain 2,3,4-saturated fatty acyl CoA + diphosphate + AMP (EC 6.2.1.2; RXN-19959)
   enzyme: medium-chain acyl-CoA synthetase [Saccharomyces cerevisiae], encoded by FAA2 (YER015W); located in peroxisomal membrane
- arachidonate + coenzyme A + ATP => arachidonoyl-CoA + diphosphate + AMP (EC 6.2.1.15; ARACHIDONATE--COA-LIGASE-RXN)
   enzyme: arachidonate:CoA ligase (AMP-forming) [Homo sapiens], encoded by ACSL1 (P33121)
- pentanoate + coenzyme A + ATP => pentanoyl-CoA + AMP + diphosphate (EC 6.2.1.2; RXN-19194)
   enzyme: pentanoate-CoA ligase [Pseudomonas putida], encoded by lvaE (Q88J54); cofactors: Mg2+
- ATP + a [protein]-(L-amino acyl-L-threonine) => ADP + phosphate + a [protein]-(S,S)-2-(C-substituted-aminomethyl)-4-acyl-5-methyl-2-oxazoline + H+ (EC 6.2.2.2; RXN-21186)
   enzyme: oxazoline synthase [Prochloron didemni], encoded by patD (Q52QI6)
- palmitate + a soluble [acyl-carrier protein] + ATP => a palmitoyl-[acp] + AMP + diphosphate (EC 6.2.1.20; RXN-13267)
   enzyme: long-chain-fatty-acid--[acyl-carrier-protein] ligase [Synechococcus elongatus], encoded by Synpcc7942_0918 (Q31PS1)
- ATP + a soluble [acyl-carrier protein] + a 2,3,4-saturated fatty acid => a 2,3,4-saturated fatty acyl-[acp] + AMP + diphosphate (EC 6.2.1.-; RXN0-5513)
   enzyme: acyl-ACP synthetase [Escherichia coli], encoded by aas (b2836); cofactors: Mg2+; inhibited by a salt
- octanoate + a soluble [acyl-carrier protein] + ATP => an octanoyl-[acp] + AMP + diphosphate (EC 6.2.1.47; RXN-5741)
   enzyme: octanoul-ACP synthetase [Escherichia coli], encoded by aas (b2836)
- laurate + a soluble [acyl-carrier protein] + ATP => a dodecanoyl-[acp] + AMP + diphosphate (EC 6.2.1.47; RXN-13264)
   enzyme: medium-chain-fatty-acid--[acyl-carrier-protein] ligase [Synechococcus elongatus], encoded by Synpcc7942_0918 (Q31PS1)
- 5-hexenoate + a soluble [acyl-carrier protein] + ATP => a 5-hexenoyl-[acp] + AMP + diphosphate (EC 6.2.1.47; RXN-16463)
   enzyme: Medium-chain-fatty-acid--[acyl-carrier-protein] ligase JamA [Moorena producens], encoded by jamA (BJP36_29300)
- ATP + a [protein]-(L-amino acyl-L-cysteine) => ADP + phosphate + a [protein]-(1S,4R)-2-(C-substituted-aminomethyl)-4-acyl-2-thiazoline + H+ (EC 6.2.2.2, 6.2.2.3; RXN-21181)
   enzyme: oxazoline synthase [Prochloron didemni], encoded by patD (Q52QI6)
- ATP + coenzyme A + a pseudomonate => a pseudomonoyl-CoA + AMP + diphosphate (EC 6.2.1.60; RXN-17564)
   enzyme: pseudomonic acid--CoA ligase [Pseudoalteromonas sp. SANK 73390], encoded by tmlU (F8J3D9)
- a very-long-chain fatty acid + coenzyme A + ATP => a very-long-chain fatty acyl-CoA + diphosphate + AMP (EC 6.2.1.M30; RXN-16415)
   enzyme: very-long-chain fatty-acyl-CoA synthetase [Arabidopsis thaliana], encoded by LACS1 (At2g47240)
- myristate + a soluble [acyl-carrier protein] + ATP => a myristoyl-[acp] + AMP + diphosphate (EC 6.2.1.20; RXN-13266)
   enzyme: long-chain-fatty-acid--[acyl-carrier-protein] ligase [Synechococcus elongatus], encoded by Synpcc7942_0918 (Q31PS1)
- ATP + coenzyme A + a marinolic acid => a marinoloyl-CoA + AMP + diphosphate (EC 6.2.1.60; RXN-19844)
   enzyme: marinolic acid--CoA ligase [Pseudoalteromonas sp. SANK 73390], encoded by tmlU (F8J3D9)
- decanoate + an HmqF protein + ATP => a decanoyl-HmqF protein + AMP + diphosphate (EC 6.2.1.47; RXN-13623)
   enzyme: decanoate-[HmqF protein] ligase, gene not recorded (protein decanoyl-[acp] 2-dehydrogenase)
- ATP + 4-hydroxybenzoate + a holo-[4-hydroxyphenylalkanoate synthase] => AMP + diphosphate + 4-hydroxybenzoyl-[4-hydroxyphenylalkanoate synthase] (EC 6.2.1.50; RXN-18535)
   enzyme: 4-hydroxybenzyltransferase [Mycobacterium bovis], encoded by fadD22 (BQ2027_MB2972C)
- salicylate + a [PchE non-ribosomal peptide synthase] + ATP => a salicyl-[PchE non-ribosomal peptide synthase] + AMP + diphosphate (EC 6.2.1.61; RXN-19470)
   enzyme: salicylate--[PchE non-ribosomal peptide synthase] ligase [Pseudomonas aeruginosa], encoded by pchD (PA4228)
- a [CysO sulfur-carrier protein]-Gly-Gly + a sulfurated [sulfur carrier] + a reduced unknown electron carrier + ATP => a [CysO sulfur-carrier protein]-thiocarboxylate + an unsulfurated [sulfur carrier] + an oxidized unknown electron carrier + AMP + diphosphate (EC 6.2.1.-; RXN-18666)
   enzyme: [sulfur carrier protein CysO]--sulfur ligase [Mycobacterium tuberculosis], encoded by moeZ (Rv3206c)
- protocatechuate + a holo-[aryl-carrier protein] + ATP => a 3,4-dihydroxybenzoyl-[aryl-carrier protein] + AMP + diphosphate (EC 6.2.1.62; RXN-19494)
   enzyme: 3,4-dihydroxybenzoate-[aryl-carrier protein] ligase [Bacillus anthracis], encoded by asbC (GBAA_1983)
- ATP + stearate + a holo-[(hydroxy)phthioceranic acid synthase] => AMP + diphosphate + a stearoyl-[(hydroxy)phthioceranic acid synthase] (EC 6.2.1.57; RXN-18542)
   enzyme: stearate adenylyltransferase [Mycobacterium tuberculosis], encoded by fadD23 (Rv3826)
- L-alanine + a PhsB non-ribosomal peptide synthase + ATP => L-alanyl-[PhsB non-ribosomal peptide synthase] + AMP + diphosphate (EC 6.2.1.67; RXN-19481)
   enzyme: L-alanine--[alanyl-carrier-protein] ligase [Streptomyces viridochromogenes], encoded by phsB (SSQG_01046)
- L-serine + a holo-[EntF L-seryl-carrier protein] + ATP => a seryl-[EntF L-seryl-carrier protein] + AMP + diphosphate (EC 6.2.1.72; RXN-19474)
   enzyme: L-serine--[holo EntF] ligase, gene not recorded (protein holo [EntF peptidyl-carrier protein]); cofactors: 4'-phosphopantetheine, Mg2+; inhibited by N-ethylmaleimide
- ATP + an [E1 SAMP-activating enzyme]-L-cysteine + a [SAMP] C-terminal glycine => an S-[SAMP]-[E1 SAMP-activating enzyme]-L-cysteine + AMP + diphosphate (EC 6.2.1.55; RXN-18794)
   enzyme: SAMP-activating enzyme E1 [Haloferax volcanii], encoded by ubaA (HVO_0558)
- L-cysteine + a [PchE non-ribosomal peptide synthase] + ATP => an L-cysteinyl-[PchE non-ribosomal peptide synthase] + AMP + diphosphate (EC 6.2.1.69; RXN-19465)
   enzyme: L-cysteine--[PchE non-ribosomal peptide synthase] ligase [Pseudomonas aeruginosa], encoded by pchE (Q9RFM8)
- L-arginine + a holo-[L-arginyl-carrier protein] + ATP => an L-arginyl-[L-arginyl-carrier protein] + AMP + diphosphate (EC 6.2.1.63; RXN-19500)
   enzyme: L-arginine--[L-arginyl-carrier protein] ligase [Vibrio anguillarum serovar O2], encoded by vabF (Q0E7C4)
- 2,3-dihydroxybenzoate + a holo-[DhbB aryl-carrier protein] + ATP => a 2,3-dihydroxybenzoyl-[DhbB aryl-carrier protein] + AMP + diphosphate (EC 6.2.1.71; RXN-19450)
   enzyme: 2,3-dihydroxybenzoate-[DhbB aryl-carrier protein] ligase [Bacillus subtilis], encoded by dhbE (BSU31980)
- ATP + behenate + a holo-[(phenol)carboxyphthiodiolenone synthase] => AMP + diphosphate + a behenoyl-[(phenol)carboxyphthiodiolenone synthase] (EC 6.2.1.59; RXN-18545)
   enzyme: behenoyl adenylyltransferase [Mycobacterium bovis], encoded by fadD26 (BQ2027_MB2955)
- 2,3-dihydroxybenzoate + a holo-[EntB aryl-carrier protein] + ATP => a 2,3-dihydroxybenzoyl-[EntB aryl-carrier protein] + AMP + diphosphate (EC 6.2.1.71; RXN-19445)
   enzyme: 2,3-dihydroxybenzoate-[aryl-carrier protein] ligase [Escherichia coli], encoded by entE (b0594); cofactors: Mg2+; inhibited by 2,3-dihydroxybenzohydroxamoyl adenylate (competitive), N-ethylmaleimide; located in membrane, cytosol
- ATP + 17-(4-hydroxyphenyl)heptadecanoate + a holo-[(phenol)carboxyphthiodiolenone synthase] => AMP + diphosphate + a 17-(4-hydroxyphenyl)heptadecanoyl-[(phenol)carboxyphthiodiolenone synthase] (EC 6.2.1.51; RXN-18539)
   enzyme: 17-(4-hydroxyphenyl)heptadecanoate adenylyltransferase [Mycobacterium bovis], encoded by fadD29 (BQ2027_MB2974C)
- L-alanine + an AmbB non-ribosomal peptide synthase + ATP => L-alanyl-[AmbB non-ribosomal peptide synthase] + AMP + diphosphate (EC 6.2.1.67; RXN-19479)
   enzyme: L-alanine--[alanyl-carrier-protein] ligase [Pseudomonas aeruginosa], encoded by ambB (PA2305)
- salicylate + a [PmsE non-ribosomal peptide synthase] + ATP => a salicyl-[PmsE non-ribosomal peptide synthase] + AMP + diphosphate (EC 6.2.1.61; RXN-19440)
   enzyme: salicylate--[PmsE non-ribosomal peptide synthase] ligase [Pseudomonas entomophila], encoded by pmsE (PSEEN2505)
- L-proline + a holo-[PltL prolyl-carrier protein] + ATP => an L-prolyl-[PltL prolyl-carrier protein] + AMP + diphosphate (EC 6.2.1.53; RXN-19065)
   enzyme: L-proline--[PltL peptidyl-carrier protein] ligase [Pseudomonas protegens], encoded by pltF (PFL_2792)
- glycine + a [DhbF non-ribosomal peptide synthase] + ATP => a glycyl-[DhbF non-ribosomal peptide synthase] + AMP + diphosphate (EC 6.2.1.66; RXN-19459)
   enzyme: glycine-[DhbF non-ribosomal peptide synthase] ligase, gene not recorded (protein holo-[DhbF non-ribosomal peptide synthase])
- L-threonine + a [DhbF non-ribosomal peptide synthase] + ATP => an L-threonyl-[DhbF non-ribosomal peptide synthase] + AMP + diphosphate (EC 6.2.1.70; RXN-19451)
   enzyme: L-threonine-[DhbF non-ribosomal peptide synthase] ligase, gene not recorded (protein holo-[DhbF non-ribosomal peptide synthase])
- ATP + arachidate + a holo-[(phenol)carboxyphthiodiolenone synthase] => AMP + diphosphate + an arachidoyl-[(phenol)carboxyphthiodiolenone synthase] (EC 6.2.1.59; RXN-18547)
   enzyme: arachidoyl adenylyltransferase [Mycobacterium bovis], encoded by fadD26 (BQ2027_MB2955)
- L-glutamate + an ambE non-ribosomal peptide synthase + ATP => L-glutamyl-[ambE non-ribosomal peptide synthase] + AMP + diphosphate (EC 6.2.1.68; RXN-19485)
   enzyme: L-glutamate--[glutamyl-carrier protein] ligase [Pseudomonas aeruginosa], encoded by ambE (PA2302)
- 2,3-dihydroxybenzoate + an aryl-carrier protein + ATP => a 2,3-dihydroxybenzoyl-[aryl-carrier protein] + AMP + diphosphate (EC 6.2.1.71; RXN-19447)
   enzyme: 2,3-dihydroxybenzoate-[aryl-carrier protein] ligase [Vibrio anguillarum serovar O2], encoded by vabE (Q5DK17)
   enzyme: 2,3-dihydroxybenzoate-[aryl-carrier protein] ligase [Vibrio anguillarum serovar O1], encoded by angE (Q6W4P8)
   enzyme: 2,3-dihydroxybenzoate-[aryl-carrier protein] ligase [Acinetobacter baumannii], encoded by basE (A0A0D5YGP3); cofactors: Mg2+
- ATP + palmitate + a holo-[(hydroxy)phthioceranic acid synthase] => AMP + diphosphate + a palmitoyl-[(hydroxy)phthioceranic acid synthase] (EC 6.2.1.57; RXN-18541)
   enzyme: palmitate adenylyltransferase [Mycobacterium tuberculosis], encoded by fadD23 (Rv3826)
- L-threonine + a [PmsG non-ribosomal peptide synthase] + ATP => an L-threonyl-[PmsG non-ribosomal peptide synthase] + AMP + diphosphate (EC 6.2.1.70; RXN-19441)
   enzyme: L-threonine--[PmsG non-ribosomal peptide synthase] ligase [Pseudomonas entomophila], encoded by pmsD (PSEEN2503)
- ATP + salicylate + coenzyme A => diphosphate + AMP + salicyl-CoA (EC 6.2.1.65; RXN-19845)
   enzyme: salicyl-CoA synthase [Streptomyces sp. WA46], encoded by sdgA (Q7X279)
- a long-chain fatty acid + ATP + a holo-[mycocerosic acid synthase] => a long-chain fatty acyl-[mycocerosic acid synthase] + diphosphate + AMP (EC 6.2.1.49; RXN-18531)
   enzyme: mycocerosic acid adenylyltransferase [Mycobacterium bovis], encoded by fadD28 (BQ2027_MB2966)
- palmitoleate [out] + ATP + coenzyme A + H+ [out] => palmitoleoyl-CoA + AMP + diphosphate + H+ (EC 6.2.1.3; RXN0-7248)
   enzyme: palmitoleoyl-CoA synthetase (transporting) [Escherichia coli], encoded by fadK (b1701); cofactors: Mg2+; located in inner membrane (sensu Gram-negative Bacteria), cytosol
   enzyme: palmitoleoyl-CoA synthetase [Escherichia coli], encoded by fadD (b1805); cofactors: Mg2+; inhibited by perchlorate, thiocyanate; located in inner membrane (sensu Gram-negative Bacteria), cytosol
- L-firefly luciferin + coenzyme A + ATP => L-firefly luciferyl-CoA + AMP + diphosphate (EC 6.2.1.52; RXN-18849)
   enzyme: L-firefly luciferin--CoA ligase [Photinus pyralis], encoded by Luc1 (H1AD96); located in peroxisomal lumen
- ATP + 19-(4-hydroxyphenyl)nonadecanoate + a holo-[(phenol)carboxyphthiodiolenone synthase] => AMP + diphosphate + a 19-(4-hydroxyphenyl)-nonadecanoyl-[(phenol)carboxyphthiodiolenone synthase] (EC 6.2.1.51; RXN-18537)
   enzyme: 19-(4-hydroxyphenyl)nonadecanoate adenylyltransferase [Mycobacterium bovis], encoded by fadD29 (BQ2027_MB2974C)
- cis-vaccenate [out] + ATP + coenzyme A + H+ [out] => cis-vaccenoyl-CoA + AMP + diphosphate + H+ (EC 6.2.1.3; RXN0-7238)
   enzyme: cis-vaccenoyl-CoA synthetase [Escherichia coli], encoded by fadD (b1805); cofactors: Mg2+; inhibited by thiocyanate, perchlorate; located in inner membrane (sensu Gram-negative Bacteria), cytosol
   enzyme: cis-vaccenoyl-CoA synthetase (transporting) [Escherichia coli], encoded by fadK (b1701); cofactors: Mg2+; located in inner membrane (sensu Gram-negative Bacteria), cytosol
- oleate [out] + ATP + coenzyme A + H+ [out] => oleoyl-CoA + AMP + diphosphate + H+ (EC 6.2.1.3; RXN0-7239)
   enzyme: oleoyl-CoA synthetase [Escherichia coli], encoded by fadD (b1805); cofactors: Mg2+; inhibited by thiocyanate, perchlorate; located in inner membrane (sensu Gram-negative Bacteria), cytosol
   enzyme: oleoyl-CoA synthetase (transporting) [Escherichia coli], encoded by fadK (b1701); cofactors: Mg2+; located in inner membrane (sensu Gram-negative Bacteria), cytosol
- 3-pentenoate + coenzyme A + ATP => 3-pentenoyl-CoA + AMP + diphosphate (EC 6.2.1.2; RXN-19195)
   enzyme: 3-pentenoate-CoA ligase [Pseudomonas putida], encoded by lvaE (Q88J54); cofactors: Mg2+
- (15Z)-tetracosenoate + coenzyme A + ATP => (15Z)-tetracosenoyl-CoA + diphosphate + AMP (EC 6.2.1.3; RXN-13290)
   enzyme: acyl-CoA synthetase [Saccharomyces cerevisiae], encoded by FAA2 (YER015W); located in peroxisomal membrane
- 30-hydroxytriacontanoate + ATP + coenzyme A => 30-hydroxytriacontanoyl-CoA + AMP + diphosphate (EC 6.2.1.M34; RXN-20354)
   enzyme: 30-hydroxytriacontanoyl-CoA synthetase [Homo sapiens], encoded by SLC27A4 (Q6P1M0); located in flagellum, plasma membrane (sensu Animalia), endoplasmic reticulum membrane, endoplasmic reticulum
- 2-furoate + coenzyme A + ATP => 2-furoyl-CoA + ADP + phosphate (EC 6.2.1.-; RXN-13094)
   enzyme: furoyl-CoA synthetase [Cupriavidus basilensis], encoded by hmfD (D5KB54)
- ATP + coenzyme A + marinolic acid C => marinoloyl-CoA C + AMP + diphosphate (EC 6.2.1.60; RXN-17562)
   enzyme: marinolic acid C--CoA ligase [Pseudoalteromonas sp. SANK 73390], encoded by tmlU (F8J3D9)
- pristanate + coenzyme A + ATP => pristanoyl-CoA + diphosphate + AMP (EC 6.2.1.3; RXN66-484)
   enzyme: pristanoyl-CoA ligase [Homo sapiens], encoded by SLC27A2 (O14975); located in peroxisomal membrane, endoplasmic reticulum, peroxisomal lumen
- 5-hydroxyferulate + coenzyme A + ATP => 5-hydroxy-feruloyl-CoA + AMP + diphosphate (EC 6.2.1.12; RXN-1122)
   enzyme: 5-hydroxy-ferulate coenzyme A ligase, gene not recorded (protein 4-coumarate coenzyme A ligase)
- butanoate + coenzyme A + ATP => butanoyl-CoA + AMP + diphosphate (EC 6.2.1.2; RXN-19193)
   enzyme: butanoate-CoA ligase [Pseudomonas putida], encoded by lvaE (Q88J54); cofactors: Mg2+
- ATP + a [protein]-(L-amino acyl-L-serine) => ADP + phosphate + a [protein]-(S,S)-2-(C-substituted-aminomethyl)-4-acyl-2-oxazoline + H+ (EC 6.2.2.2; RXN-21185)
   enzyme: oxazoline synthase [Prochloron didemni], encoded by patD (Q52QI6)
- (5Z,8Z,11Z,14Z,17Z)-icosapentaenoate + ATP + coenzyme A => (5Z,8Z,11Z,14Z,17Z)-icosapentaenoyl-CoA + diphosphate + AMP (EC 6.2.1.3; RXN-12978)
   enzyme: acyl-CoA synthetase [Saccharomyces cerevisiae], encoded by FAA2 (YER015W); located in peroxisomal membrane
- ATP + coenzyme A + pseudomonate C => pseudomonoyl-CoA C + AMP + diphosphate (EC 6.2.1.60; RXN-19842)
   enzyme: pseudomonic acid C--CoA ligase [Pseudoalteromonas sp. SANK 73390], encoded by tmlU (F8J3D9)
- coenzyme A + an ω-hydroxy long-chain fatty acid + ATP => a long-chain ω-hydroxy fatty acyl-CoA + diphosphate + AMP (EC 6.2.1.-; RXN-12185)
   enzyme: fatty acyl-CoA synthetase [Arabidopsis thaliana], encoded by ACOS5 (At1g62940)
- ATP + 2-succinylbenzoate + coenzyme A => 4-(2'-carboxyphenyl)-4-oxobutyryl-CoA + ADP + phosphate (EC 6.2.1.26; RXN-7614)
   enzyme: O-succinylbenzoate-CoA ligase, gene not recorded; cofactors: Mg2+
